# Ssh1p translocon complex
Organism: Saccharomyces cerevisiae S288C
Source: CYC2008 curated catalogue

Subunits:
- SBH2
- SSH1
- SSS1

Method: Affinity Capture-Western
References: PMID 8612571